Pathway figure: Recent Advances of Autophagy in Non-Small Cell Lung Cancer: From Basic Mechanisms to Clinical Application
Paper: Recent Advances of Autophagy in Non-Small Cell Lung Cancer: From Basic Mechanisms to Clinical Application. Weina Guo, et al. Front Oncol. 2022;12:861959. PMC9115384, F3
Text mining of the figure suggests these Homo sapiens genes: CD4, ATG7, CXCL10, LAP, CCL5, ATG4B, SKIL
Text mining of the figure suggests these Mus musculus genes: Cd4, Atg7, Cxcl10, Ccl5, Atg4b, Skil

Caption: Autophagy-mediated immune evasion of cancer cells: Knockdown of ATG7, or dominant negative expression of ATG4B or treatment of chloroquine leads to the inhibition of autophagy, which induces the accumulation of MHC-I on the surface of cancer cell. The MHC-I accumulation promotes the recognition and effect of CD8+ T cells on cancer cells. Likewise, inhibiting autophagy results in the infiltration of TAMs and the conversion of macrophages from M2 to M1 phenotype, thereby enhancing the antitumor activity. What is noteworthy is that impairment of LAP results in activation of T cells mediated by STING, producing granzyme B and IFN-γ to kill the cancer cells. In addition, the combination of PIK3C3/VPS34 inhibitors with anti-PD-1 and PD-L1 therapy could increase the numbers of NK and CD8+, CD4+ T cells, macrophages and dendritic cells along with CCL5 and CXCL10 infiltrating in tumor environment. Moreover, SKIL promoted tumorigenesis and immune escape of NSCLC cells by up-regulating the TAZ/autophagy axis and inhibition on downstream STING pathway, thereby resulting in reducing T cell infiltration and release of chemokines including CXCL10, CCL5 and IFN-β.
